Pathway figure: Dissimilatory sulfate reduction pathway
Paper: Microbial pathways in colonic sulfur metabolism and links with health and disease. Franck Carbonero, et al. Front Physiol. 2012;3:448. PMC3508456, F2
Automatic matches of the figure's words to Homo sapiens gene names (unchecked): ATP8A2, APRT, MFAP1, KLK3, SH2B2

Caption: Dissimilatory sulfate reduction pathway. Microbial sulfate reduction relies on sequential catalytic reactions in which reduction of sulfate is coupled with oxidation of H2 or simple organic molecules. This anaerobic respiration pathway is less favorable thermodynamically than aerobic respiration.
